EC 1.8.4.11: peptide-methionine (S)-S-oxide reductase (BRENDA) (part 8 of 12)

Localisation (continued):
- periplasm (dual localization, both in cytoplasm and periplasm); Leptospira interrogans [Sasoni 2021]
- periplasmic space; Brucella anthropi [Tamburro 2004]
- plastid; Populus trichocarpa [Kim 2007]
- soluble (soluble isozyme MsrA1); Escherichia coli [Spector 2003]

Source tissue:
- enzyme expression level and methionine sulfoxide content in fibroblasts during development, overview; Homo sapiens [Picot 2004]
- expression analysis of MsrA; Homo sapiens [Schallreuter 2006]
- expression pattern analysis; Secale cereale [In 2005]
- organ-specific expression patterns; Rattus norvegicus [Petropoulos 2005]
- presence o MsrABTk is greater in Thermococcus kodakaraensis cells grown at suboptimal temperatures (60 to 70°C) and could not be detected at 80 to 90°C. The amount of intracellular MsrABTk protein increases with exposure to higher dissolved oxygen levels, but only at suboptimal growth temperatures; Thermococcus kodakarensis [Fukushima 2007]
- quantitative expression profile analysis; Arabidopsis thaliana [Romero 2006]
- tissue expression analysis of MsrA, wide tissue distribution, no expression in leukemia and lymphoma cell lines; Homo sapiens [Kuschel 1999]
- alveolar macrophage; Rattus norvegicus [Picot 2007]
- blood; Rattus norvegicus [Picot 2007]
- blood (maximal expression level of MsrA in kidney and liver, followed by heart, lung, brain, skeletal muscle, retina, testis, bone marrow, and blood); Homo sapiens, Mus musculus, Rattus norvegicus [Lourenco Dos Santos 2018]
- bone marrow (high MsrA expression level); Homo sapiens [Kuschel 1999]
- bone marrow (maximal expression level of MsrA in kidney and liver, followed by heart, lung, brain, skeletal muscle, retina, testis, bone marrow, and blood); Homo sapiens, Mus musculus, Rattus norvegicus [Lourenco Dos Santos 2018]
- brain; Mus musculus, Bos taurus, Homo sapiens [Moskovitz 2001, Etienne 2003, Moskovitz 2005a, Kim 2006, Moskovitz 2005b, Pascual 2009, Oien 2010]
- brain (MsrA); Rattus norvegicus [Petropoulos 2005]
- brain (MsrA-/- mice have compromised complex task learning capabilities relative to wild-type mice. MsrA-/- mice exhibit lower locomotor activity and altered gait that exacerbate with age. MsrA-/- mice are less responsive to amphetamine treatment. Relative to wild-type mice, MsrA-/- brains contain significantly higher levels of dopamine up to 12 months of age, while lower levels of dopamine are observed at 16 months of age. Striatal regions of MsrA-/- mice show an increase of dopamine release parallel to observed dopamine levels. It is suggested that dopamine regulation and signaling pathways are impaired in MsrA-/- mice, which may contribute to their abnormal behavior); Mus musculus [Oien 2008]
- brain (a knockout mouse strain of the methionine sulfoxide reductase A gene (MsrA-/-) causes an enhanced neurodegeneration in brain hippocampus relative to its wild-type control mouse brain. Deficiency in MsrA activity fosters oxidative-stress that is manifested by the accumulation of faulty proteins (via methionine oxidation), deposition of aggregated proteins, and premature brain cell death); Mus musculus [Pal 2007]
- brain (calf, sulindac reducing activity); Bos taurus [Weissbach 2005]
- brain (maximal expression level of MsrA in kidney and liver, followed by heart, lung, brain, skeletal muscle, retina, testis, bone marrow, and blood); Homo sapiens, Mus musculus, Rattus norvegicus [Lourenco Dos Santos 2018]
- cauline leaf; Arabidopsis thaliana [Romero 2006]
- cauline leaf (highest expression level of isozyme PMSRA4); Arabidopsis thaliana [Romero 2006]
- CCE-24 cell; Mus musculus [Jia 2011]
- cerebellum; Homo sapiens [Picot 2007]
- cerebellum (high MsrA expression level); Homo sapiens [Kuschel 1999]
- commercial preparation; Escherichia coli [Enache 2013]
- culture condition:4-chlorophenol-grown cell; Brucella anthropi [Tamburro 2004]
- D-407 cell; Homo sapiens [Pascual 2009]
- embryonic stem cell; Mus musculus [Jia 2011]
- epidermis; Homo sapiens [Schallreuter 2006, Ogawa 2006]
- epidermis (chronic sun exposure of human epidermis and high dose UVA irradiation of cultured human keratinocytes results in a decline of MsrA expression and/or Msr activity); Homo sapiens [Picot 2007]
- epidermis (expression/activities of MSRA and MSRB are significantly decreased in the epidermis of patients with vitiligo compared to healthy controls); Homo sapiens [Schallreuter 2008]
- epimastigote; Trypanosoma cruzi [Arias 2010]
- epithelium (lens); Homo sapiens [Kantorow 2004]
- epithelium (retinal pigment epithelium); Rattus norvegicus [Dun 2013]
- eye; Macaca mulatta [Lee 2006]
- fibroblast; Mus musculus [Salmon 2009]
- fibroblast (WI-38); Homo sapiens [Picot 2004]
- fibroblast (cell line WI-38, young and old cells, enzyme expression pattern during cell development, senescent cells show decreased enzyme expression and activity); Homo sapiens [Petropoulos 2005]
- fibroblast (overexpression of MsrA protects immortalized WI-38 SV40 human fibroblasts against H2O2mediated oxidative stress by reducing the amount of intracellular reactive oxygen species and the extent of irreversible protein oxidative damage); Homo sapiens [Picot 2007]
- flower (mature, after anthesis); Arabidopsis thaliana [Romero 2006]
- flower bud; Arabidopsis thaliana [Romero 2006]
- fruit; Solanum lycopersicum [Dai 2012]
- HaCaT cell (primary keratinocytes, expression level at normal light and UV-light conditions); Homo sapiens [Ogawa 2006]
- heart (maximal expression level of MsrA in kidney and liver, followed by heart, lung, brain, skeletal muscle, retina, testis, bone marrow, and blood); Homo sapiens, Mus musculus, Rattus norvegicus [Lourenco Dos Santos 2018]
- heart (ventricle, high MsrA expression level); Homo sapiens [Kuschel 1999]
- HEK-293 cell; Homo sapiens [Pascual 2009]
- hepatocyte; Mus musculus [Singh 2017c]
- hepatocyte (primary hepatocyte); Mus musculus [Singh 2017a]
- hepatoma HLE cell (human lens epithelial cell line); Homo sapiens [Kantorow 2004]
- high expression level of the plastidic isozyme pPMSR in photosynthetic active tissue; Arabidopsis thaliana [Gustavsson 2002]
- hippocampus (high MsrA expression level); Homo sapiens [Kuschel 1999]
- HLEB-3 cell; Homo sapiens [Brennan 2009]
- hypodermis (weak expression in the hypodermis); Caenorhabditis elegans [Minniti 2009]
- intestine (the msra-1 gene is expressed in most tissues, particularly in the intestine); Caenorhabditis elegans [Minniti 2009]
- Kc167 cell (embryonic cell); Drosophila melanogaster [Roesijadi 2007]
- keratinocyte (chronic sun exposure of human epidermis and high dose UVA irradiation of cultured human keratinocytes results in a decline of MsrA expression and/or Msr activity); Homo sapiens [Picot 2007]
- kidney; Mus musculus, Rattus norvegicus, Homo sapiens [Moskovitz 2001, Moskovitz 2005a, Kim 2006, Picot 2007, Pascual 2009]
- kidney (MsrA); Rattus norvegicus [Petropoulos 2005]
- kidney (MsrA mRNA is highly expressed); Homo sapiens [Picot 2007]
- kidney (calf, sulindac reducing activity); Bos taurus [Weissbach 2005]
- kidney (high MsrA expression level); Homo sapiens [Kuschel 1999]
- kidney (highest sulindac reductase activity); Bos taurus [Etienne 2003]
- kidney (maximal expression level of MsrA in kidney and liver, followed by heart, lung, brain, skeletal muscle, retina, testis, bone marrow, and blood); Homo sapiens, Mus musculus, Rattus norvegicus [Lourenco Dos Santos 2018]
- L57-3-11 cell (EcR-deficient cell); Drosophila melanogaster [Roesijadi 2007]
- leaf; Solanum lycopersicum, Nicotiana tabacum [Dai 2012, Liu 2013]
- leaf (high expression level in cold-hardened plants at 4°C); Secale cereale [In 2005]
- leaf (young and mature); Arabidopsis thaliana [Romero 2006]
- lens; Homo sapiens, Mus musculus [Kantorow 2004, Picot 2007, Brennan 2009]
- lens epithelial cell line; Homo sapiens [Brennan 2009]
- lens fiber (cortical and nuclear components); Homo sapiens [Kantorow 2004]
- liver; Mus musculus, Bos taurus, Rattus norvegicus, Homo sapiens [Moskovitz 2001, Etienne 2003, Vougier 2003, Moskovitz 2005a, Kim 2006, Picot 2007, Zhao 2010, Lim 2013]
- liver (MsrA); Rattus norvegicus [Petropoulos 2005]
- liver (calf, sulindac reducing activity); Bos taurus [Weissbach 2005]
- liver (high MsrA expression level, especially in fetal liver); Homo sapiens [Kuschel 1999]
- liver (maximal expression level of MsrA in kidney and liver, followed by heart, lung, brain, skeletal muscle, retina, testis, bone marrow, and blood); Homo sapiens, Mus musculus, Rattus norvegicus [Lourenco Dos Santos 2018]
- lung; Mus musculus [Moskovitz 2001, Moskovitz 2005a]
- lung (maximal expression level of MsrA in kidney and liver, followed by heart, lung, brain, skeletal muscle, retina, testis, bone marrow, and blood); Homo sapiens, Mus musculus, Rattus norvegicus [Lourenco Dos Santos 2018]
- macula lutea; Macaca mulatta [Lee 2006]
- MEF cell (nontransgenic embryonic fibroblasts lack MsrA); Mus musculus [Zhao 2010]
- melanocyte; Homo sapiens [Picot 2007]
- melanocyte (epidermal); Homo sapiens [Schallreuter 2006]
- nervous system; Rattus norvegicus [Picot 2007]
- nervous system (the msra-1 gene is expressed in most tissues, particularly in the nervous system); Caenorhabditis elegans [Minniti 2009]
- neuron; Rattus norvegicus [Picot 2007]
- neuron (occasional expression in neurons); Caenorhabditis elegans [Minniti 2009]
- PC-12 cell; Rattus norvegicus [Liu 2017]
- renal medulla; Rattus norvegicus [Picot 2007]
- retina (maximal expression level of MsrA in kidney and liver, followed by heart, lung, brain, skeletal muscle, retina, testis, bone marrow, and blood); Homo sapiens, Mus musculus, Rattus norvegicus [Lourenco Dos Santos 2018]
- retina (peripheral); Macaca mulatta [Lee 2006]
- retina (retinal pigment epithelium); Rattus norvegicus [Dun 2013]
- retinal pigment epithelium; Rattus norvegicus [Picot 2007]
- root; Arabidopsis thaliana [Romero 2006]
- root (highest expression level of isozyme PMSRA3); Arabidopsis thaliana [Romero 2006]
- seedling (germinated); Arabidopsis thaliana [Romero 2006]
- seedling (germinated, highest expression level of isozyme PMSRA4); Arabidopsis thaliana [Romero 2006]
- serum; Homo sapiens [Ogawa 2010]
- SH-SY5Y cell; Homo sapiens [Pascual 2009]
- skeletal muscle (maximal expression level of MsrA in kidney and liver, followed by heart, lung, brain, skeletal muscle, retina, testis, bone marrow, and blood); Homo sapiens, Mus musculus, Rattus norvegicus [Lourenco Dos Santos 2018]
- skin; Homo sapiens [Schallreuter 2006, Lourenco Dos Santos 2018]
- skin (MsrA exhibits a strong expression in keratinocytes and melanocytes and a lower expression in dermal fibroblasts. Repetitive exposure of human skin to solar-stimulated light results in an enhanced expression of MsrA in the epidermis. Exposure to relatively high doses of UVA results in a downregulation of MsrA. Chronic sun-exposure, would result in a decreased expression of two main components of the methionine sulfoxide reductase system, MsrA and MsrB2); Homo sapiens [Picot 2007]
- skin (accumulation in the upper dermis); Homo sapiens [Ogawa 2006]
- skin (up-regulation of the protein in response to UV irradiation and hydrogen peroxide, suggesting a role of MsrA in photoprotection in epidermis); Homo sapiens [Kim 2007]
- stem; Arabidopsis thaliana [Romero 2006]
- stem (highest expression level of isozyme PMSRA2); Arabidopsis thaliana [Romero 2006]
- stem (highest expression level of isozyme PMSRA5); Arabidopsis thaliana [Romero 2006]
- T-lymphocyte (overexpression of MsrA in human T-lymphocyte cells protects them against oxidative stress); Homo sapiens [Weissbach 2005]
- testis (maximal expression level of MsrA in kidney and liver, followed by heart, lung, brain, skeletal muscle, retina, testis, bone marrow, and blood); Homo sapiens, Mus musculus, Rattus norvegicus [Lourenco Dos Santos 2018]
- trypomastigote; Trypanosoma brucei brucei [Guerrero 2017]
- vascular smooth muscle cell (splice variant msrA2a. Multiple MSRA variants participate in the repair of oxidized proteins in vascular smooth muscle cells mitochondria); Rattus norvegicus [Haenold 2007]
- WI-38 cell (embryonic fibroblast, activity during development: downregulation during replicative senescence); Homo sapiens [Picot 2004]
- WI-38 cell (fibroblast, young and old cells, enzyme expression pattern during cell development); Homo sapiens [Petropoulos 2005]
- WI-38 cell (overexpressing methionine sulfoxide reductase A); Homo sapiens [Cabreiro 2007]

Post-translational modification:
- lipoprotein (myristoylation); Mus musculus [Lim 2012]
- proteolytic modification (enzyme precursor contains a cleavable N-terminal signal sequence for targeting to the mitochondria); Rattus norvegicus [Vougier 2003]

Variants:
- H2O2 shortens the life span of cells in constructed null mutants; Staphylococcus aureus, Escherichia coli, Saccharomyces cerevisiae [Moskovitz 2005a]
- a knockout MsrA mutant strain is sensitive to reactive oxygen species; Saccharomyces cerevisiae [Weissbach 2005]
- a knockout MsrA mutant strain is sensitive to reactive oxygen species and is 60% reduced binding to host lung cells; Streptococcus pneumoniae [Weissbach 2005]
- a knockout MsrA mutant strain is sensitive to reactive oxygen species and shows decreased adherence to host cells; Haemophilus influenzae, Neisseria gonorrhoeae, Neisseria meningitidis, Helicobacter pylori, Streptococcus gordonii [Weissbach 2005]
- a knockout MsrA mutant strain is sensitive to reactive oxygen species and shows decreased adherence to host cells, construction of a msrA/msrB double mutant for detection of additional enzyme form activities; Escherichia coli [Weissbach 2005]
- a knockout MsrA mutant strain is sensitive to reactive oxygen species and shows defective interaction with plant host cells; Dickeya chrysanthemi [Weissbach 2005]
- a knockout mutant shows reduced ability to attach to host lung and vein epithelial cells; Streptococcus pneumoniae [Weissbach 2002]
- a msrA mutant exhibited reduced adherence to erythrocytes as well as increased sensitivity to H2O2 and tert-butyl hydroperoxide killing, the mutant is not able to survive in hamster lungs; Mycoplasma genitalium [Ezraty 2005]
- bacterial cells lacking MsrA show increased sensitivity to oxidative damage, a shortened lifespan under hyperoxic conditions, and methionine-(R)-S-oxide accumulation; Staphylococcus aureus, Escherichia coli [Moskovitz 2005b]
- construction of a MsrA null mutant which exhibits a neurological disorder in the form of ataxia, is more sensitive to oxidative stress, and has by about 40% shorter life span than the wild-type mice at normal oxygen conditions and 10% at hyperoxic conditions; Mus musculus [Moskovitz 2005a]
- construction of a MsrA/MsrB double mutant; Escherichia coli [Spector 2003]
- construction of a msrA mutant which shows drastically reduced ability to survive in macrophages compared to the wild-type strain, the mutant shows increased sensitivity to cumene hydroperoxide and tert-butyl hydroperoxide, but not to H2O2, paraquat, or sodium nitrite; Mycolicibacterium smegmatis [Ezraty 2005]
- construction of a msrA2 knockout mutant, a msrA1 knockout mutant, and a msrA1/msrA2 double knockout mutant, the msrA2 mutant strain and the msrA1/msrA2 double mutant strain show H2O2 tolerance like the wild-type parent strain, but the double mutant strain complemented by msrA2 is H2O2 susceptible, effects of H2O2 or oxidative stress are related to the promotors, overview; Staphylococcus aureus [Singh 2003]
- construction of an enzyme-deficient mutant strain which shows diminished growth in presence of chemical oxidants with rapid loss of viability compared to the wild-type strain, activity can be recovered by complementation with the wild-type gene, study of oxidative stress resistance and colonization activity; Helicobacter pylori [Alamuri 2004]
- construction of knockout mutants which show higher sensitivity to hydrogen peroxide compared to wild-type cells which can be compensated by complementation with the wild-type msrA gene from either Escherichia coli or Mycobacterium tuberculosis, but a mutant C52S msrA gene cannot restore activity in the knockout mutant strain, mutants show reduced type 1 fimbriae-mediated mannose-dependent agglutination of erythrocytes; Escherichia coli [Weissbach 2002]
- construction of several mutants with reduced virulence via transposon mutagenesis involving mutation of msrA, mutation of msrA leads o increased sensitivity to oxidative agents, non-motility, and reduced spreading-out and life-span of the pathogen in plants; Dickeya chrysanthemi [Ezraty 2005]
- construction of several transgenic plant lines with altered expression level of the plastidic isozyme PMSR4 of 40-600% compared to wild-type expression level, which results in no phenotype under optimal growing conditions, but at oxidative stress conditions differences in the photosynthesis rate, and the rate of oxidized methionine residues in the chloroplast occur, overexpressing plants are more resistant to oxidative stress, while antisense plants show increased sensitivity, expression analysis; Arabidopsis thaliana [Romero 2004]
- construction of the truncated MsrA DELTA(1-46) mutant; Mus musculus [Kim 2005]
- expression of GFP-tagged MsrA in syncytial blastoderm-stage embryos of Drosophila melanogaster leads to a phenotype with extended lifespan of the mutant fruit flies, resistance to paraquat-induced oxidative stress, and to deleyed senescence-induced decline in general activity and reproductive capacity, overview; Bos taurus [Ruan 2002]
- free sulfhydryl content and disulfide bond numbers in wild-type and mutant enzymes, overview; Bos taurus [Lowther 2000]
- generation of MsrA-deficient mutant mice, the mutant mice show tip-toe-walking, reduced lifespan under hyperoxic conditions and increased sensitivity to oxidative stress compared to wild-type mice, phenotype overview; Mus musculus [Moskovitz 2001]
- knockout mutants show shortened life span and have neurological lesions; Mus musculus [Weissbach 2005]
- msrA disruption mutants, constructed by insertion mutagenesis, show highly increased sensitivity to H2O2 and reduced capability to adhere to host cell surfaces for infection, overview; Mycoplasma genitalium [Dhandayuthapani 2001]
- msrA gene disruption leads to a shortened life span both under normoxic and hyperoxic conditions, MsrA null mutant mice shows greater sensitivity to hyperoxic conditions compared to wild-type mice, construction of MsrA overexpressing strains, phenotypes, overview; Mus musculus [Moskovitz 2005b]
- msrA gene disruption leads to loss of pathogenicity of the bacterium due to loss of ability to colonize host cells in humans; Mycobacterium tuberculosis [Taylor 2003]
- msrA gene inactivation by chromosomal insertion via allele replacement mutagenesis does not lead to increased sensitivity against oxidative stress but to complete loss of enzymatic activity with synthetic substrates; Aggregatibacter actinomycetemcomitans [Mintz 2002]
- mutant strains produce a truncated version of fused MsrA/MsrB with increased sensitivity to H2O2 and superoxide anions; Neisseria gonorrhoeae [Ezraty 2005]
- mutants defective in the pilA-pilB locus show affected ligand binding and impaired hemagglutination, the mutants' ability to bind eukaryotic receptors is altered, overview; Escherichia coli [Wizemann 1996]
- mutation of gene msrA has no effect on virulence, and on resistance to oxidative agents, and causes no defect in cell envelope, msrA is probably linked to biofilm formation; Aggregatibacter actinomycetemcomitans [Ezraty 2005]
- mutation of msrA affects the adherence of pneumococci to epithelial cells, overview; Streptococcus pneumoniae [Wizemann 1996]
- mutation of msrA results in reduced development of mature biofilm; Escherichia coli [Ezraty 2005]
- mutation of pilB affects the adherence of gonococci to epithelial cells, overview; Neisseria gonorrhoeae [Wizemann 1996]
- mutation of the 2 recycling Cys to Ser results in an enzyme forming methionine but without recycling activity, while exchange of the catalytic Cys for Ser causes complete loss of activity; Escherichia coli [Boschi-Muller 2005]
- mutation of the msr genes impair virulence, overview, mutation of the msrA1 operon leads to increased susceptibility to H2O2; Staphylococcus aureus [Ezraty 2005]
- mutation of the recycling Cys to Ser results in an enzyme forming methionine but without recycling activity, while exchange of the catalytic Cys for Ser causes complete loss of activity; Neisseria meningitidis [Boschi-Muller 2005]
- overexpression of MsrA leads to extended life span of the flies up to 70%, the resistance against paraquat-induced oxidative stress is increased; Drosophila melanogaster [Petropoulos 2005]
- overexpression of peptide-methionine sulfoxide reductase in Saccharomyces cerevisiae, resulting in a strain with 25fold increased activity, and Molt-4 human lymphocyte cells provides them with high resistance to oxidative stress by H2O2, paraquat, or 2,2'-azobis-(2-amidinopropane) dihydrochloride, the recombinant yeast strain grows better and and shows a higher survival rate compared to the wild-type parent strain; Saccharomyces cerevisiae [Moskovitz 1998]
- site-directed mutagenesis confirms that Cys56 is the peroxidatic cysteine that is oxidized to sulfenic acid, while Cys204 and Cys213 are the resolving Cys residues that form an intramolecular disulfide bond; Corynebacterium glutamicum [Si 2015]
- the cysteine mutant form U16C exhibits at least a 20fold lower activity than the selenocysteine-containing wild type MsrA enzyme; Clostridium sp. [Kim 2009]
- thioredoxin-deficient yeast strains show increased sensitivity to H2O2; Saccharomyces cerevisiae [Hanbauer 2006]

References:
[Moskovitz 2001] Moskovitz, J.; Bar-Noy, S.; Williams, W.M.; Requena, J.; Berlett, B.S.; Stadtman, E.R. Methionine sulfoxide reductase (MsrA) is a regulator of antioxidant defense and lifespan in mammals (2001), Proc. Natl. Acad. Sci. USA, 98, 12920-12925.
[Wizemann 1996] Wizemann, T.M.; Moskovitz, J.; Pearce, B.J.; Cundell, D.; Arvidson, C.G.; So, M.; Weissbach, H.; Brot, N.; Masure, H.R. Peptide methionine-sulfoxide reductase contributes to the maintenance of adhesions in three major pathogens (1996), Proc. Natl. Acad. Sci. USA, 93, 7985-7990.
[Lowther 2000] Lowther, W.T.; Brot, N.; Weissbach, H.; Honek, J.F.; Matthews, B.W. Thiol-disulfide exchange is involved in the catalytic mechanism of peptide methionine sulfoxide reductase (2000), Proc. Natl. Acad. Sci. USA, 97, 6463-6468.
[Dhandayuthapani 2001] Dhandayuthapani, S.; Blaylock, M.W.; Bebear, C.M.; Rasmussen, W.G.; Baseman, J.B. Peptide methionine sulfoxide reductase (MsrA) is a virulence determinant in Mycoplasma genitalium (2001), J. Bacteriol., 183, 5645-5650.
[Ruan 2002] Ruan, H.; Tang, X.D.; Chen, M.L.; Joiner, M.A.; Sun, G.; Brot, N.; Weissbach, H.; Heinemann, S.H.; Iverson, L.; Wu, C.F.; Hoshi, T. High-quality life extension by the enzyme peptide methionine sulfoxide reductase (2002), Proc. Natl. Acad. Sci. USA, 99, 2748-2753.
[Weissbach 2002] Weissbach, H.; Etienne, F.; Hoshi, T.; Heinemann, S.H.; Lowther, W.T.; Matthews, B.; St John, G.; Nathan, C.; Brot, N. Peptide methionine sulfoxide reductase: structure, mechanism of action, and biological function (2002), Arch. Biochem. Biophys., 397, 172-178.
[Spector 2003] Spector, D.; Etienne, F.; Brot, N.; Weissbach, H. New membrane-associated and soluble peptide methionine sulfoxide reductases in Escherichia coli (2003), Biochem. Biophys. Res. Commun., 302, 284-289.
[Etienne 2003] Etienne, F.; Resnick, L.; Sagher, D.; Brot, N.; Weissbach, H. Reduction of Sulindac to its active metabolite, sulindac sulfide: assay and role of the methionine sulfoxide reductase system (2003), Biochem. Biophys. Res. Commun., 312, 1005-1010.
[Vougier 2003] Vougier, S.; Mary, J.; Friguet, B. Subcellular localization of methionine sulphoxide reductase A (MsrA): evidence for mitochondrial and cytosolic isoforms in rat liver cells (2003), Biochem. J., 373, 531-537.
[Weissbach 2005] Weissbach, H.; Resnick, L.; Brot, N. Methionine sulfoxide reductases: history and cellular role in protecting against oxidative damage (2005), Biochim. Biophys. Acta, 1703, 203-212.
[Moskovitz 2005a] Moskovitz, J. Methionine sulfoxide reductases: ubiquitous enzymes involved in antioxidant defense, protein regulation, and prevention of aging-associated diseases (2005), Biochim. Biophys. Acta, 1703, 213-219.
[Ezraty 2005] Ezraty, B.; Aussel, L.; Barras, F. Methionine sulfoxide reductases in prokaryotes (2005), Biochim. Biophys. Acta, 1703, 221-229.
[Boschi-Muller 2005] Boschi-Muller, S.; Olry, A.; Antoine, M.; Branlant, G. The enzymology and biochemistry of methionine sulfoxide reductases (2005), Biochim. Biophys. Acta, 1703, 231-238.
[Petropoulos 2005] Petropoulos, I.; Friguet, B. Protein maintenance in aging and replicative senescence: a role for the peptide methionine sulfoxide reductases (2005), Biochim. Biophys. Acta, 1703, 261-266.
[Picot 2004] Picot, C.R.; Perichon, M.; Cintrat, J.C.; Friguet, B.; Petropoulos, I. The peptide methionine sulfoxide reductases, MsrA and MsrB (hCBS-1), are downregulated during replicative senescence of human WI-38 fibroblasts (2004), FEBS Lett., 558, 74-78.
[Tamburro 2004] Tamburro, A.; Robuffo, I.; Heipieper, H.J.; Allocati, N.; Rotilio, D.; Di Ilio, C.; Favaloro, B. Expression of glutathione S-transferase and peptide methionine sulphoxide reductase in Ochrobactrum anthropi is correlated to the production of reactive oxygen species caused by aromatic substrates (2004), FEMS Microbiol. Lett., 241, 151-156.
[Taylor 2003] Taylor, A.B.; Benglis, D.M., Jr.; Dhandayuthapani, S.; Hart, P.J. Structure of Mycobacterium tuberculosis methionine sulfoxide reductase A in complex with protein-bound methionine (2003), J. Bacteriol., 185, 4119-4126.
[Singh 2003] Singh, V.K.; Moskovitz, J. Multiple methionine sulfoxide reductase genes in Staphylococcus aureus: expression of activity and roles in tolerance of oxidative stress (2003), Microbiology, 149, 2739-2747.
[Alamuri 2004] Alamuri, P.; Maier, R.J. Methionine sulphoxide reductase is an important antioxidant enzyme in the gastric pathogen Helicobacter pylori (2004), Mol. Microbiol., 53, 1397-1406.
[Gustavsson 2002] Gustavsson, N.; Kokke, B.P.; Harndahl, U.; Silow, M.; Bechtold, U.; Poghosyan, Z.; Murphy, D.; Boelens, W.C.; Sundby, C. A peptide methionine sulfoxide reductase highly expressed in photosynthetic tissue in Arabidopsis thaliana can protect the chaperone-like activity of a chloroplast-localized small heat shock protein (2002), Plant J., 29, 545-553.
[Romero 2004] Romero, H.M.; Berlett, B.S.; Jensen, P.J.; Pell, E.J.; Tien, M. Investigations into the role of the plastidial peptide methionine sulfoxide reductase in response to oxidative stress in Arabidopsis (2004), Plant Physiol., 136, 3784-3794.
[In 2005] In, O.; Berberich, T.; Romdhane, S.; Feierabend, J. Changes in gene expression during dehardening of cold-hardened winter rye (Secale cereale L.) leaves and potential role of a peptide methionine sulfoxide reductase in cold-acclimation (2005), Planta, 220, 941-950.
[Kantorow 2004] Kantorow, M.; Hawse, J.R.; Cowell, T.L.; Benhamed, S.; Pizarro, G.O.; Reddy, V.N.; Hejtmancik, J.F. Methionine sulfoxide reductase A is important for lens cell viability and resistance to oxidative stress (2004), Proc. Natl. Acad. Sci. USA, 101, 9654-9659.
[Schallreuter 2006] Schallreuter, K.U.; Rubsam, K.; Chavan, B.; Zothner, C.; Gillbro, J.M.; Spencer, J.D.; Wood, J.M. Functioning methionine sulfoxide reductases A and B are present in human epidermal melanocytes in the cytosol and in the nucleus (2006), Biochem. Biophys. Res. Commun., 342, 145-152.
[Kim 2005] Kim, H.Y.; Gladyshev, V.N. Role of structural and functional elements of mouse methionine-S-sulfoxide reductase in its subcellular distribution (2005), Biochemistry, 44, 8059-8067.
[Kim 2006] Kim, H.Y.; Gladyshev, V.N. Alternative first exon splicing regulates subcellular distribution of methionine sulfoxide reductases (2006), BMC Mol. Biol., 7, 11.
[Moskovitz 2005b] Moskovitz, J. Roles of methionine suldfoxide reductases in antioxidant defense, protein regulation and survival (2005), Curr. Pharm. Des., 11, 1451-1457.
[Lee 2006] Lee, J.W.; Gordiyenko, N.V.; Marchetti, M.; Tserentsoodol, N.; Sagher, D.; Alam, S.; Weissbach, H.; Kantorow, M.; Rodriguez, I.R. Gene structure, localization and role in oxidative stress of methionine sulfoxide reductase A (MSRA) in the monkey retina (2006), Exp. Eye Res., 82, 816-827.
[Kuschel 1999] Kuschel, L.; Hansel, A.; Schonherr, R.; Weissbach, H.; Brot, N.; Hoshi, T.; Heinemann, S.H. Molecular cloning and functional expression of a human peptide methionine sulfoxide reductase (hMsrA) (1999), FEBS Lett., 456, 17-21.
[Hanbauer 2006] Hanbauer, I.; Moskovitz, J. The yeast cytosolic thioredoxins are involved in the regulation of methionine sulfoxide reductase A (2006), Free Radic. Biol. Med., 40, 1391-1396.
[Ogawa 2006] Ogawa, F.; Sander, C.S.; Hansel, A.; Oehrl, W.; Kasperczyk, H.; Elsner, P.; Shimizu, K.; Heinemann, S.H.; Thiele, J.J. The repair enzyme peptide methionine-S-sulfoxide reductase is expressed in human epidermis and upregulated by UVA radiation (2006), J. Invest. Dermatol., 126, 1128-1134.
[Mintz 2002] Mintz, K.P.; Moskovitz, J.; Wu, H.; Fives-Taylor, P.M. Peptide methionine sulfoxide reductase (MsrA) is not a major virulence determinant for the oral pathogen Actinobacillus actinomycetemcomitans (2002), Microbiology, 148, 3695-3703.
[Romero 2006] Romero, H.M.; Pell, E.J.; Tien, M. Expression profile analysis and biochemical properties of the peptide methionine sulfoxide reductase A (PMSRA) gene family in Arabidopsis (2006), Plant Sci., 170, 705-714.
[Moskovitz 1998] Moskovitz, J.; Flescher, E.; Berlett, B.S.; Azare, J.; Poston, J.M.; Stadtman, E.R. Overexpression of peptide-methionine sulfoxide reductase in Saccharomyces cerevisiae and human T cells provides them with high resistance to oxidative stress (1998), Proc. Natl. Acad. Sci. USA, 95, 14071-14075.
[Roesijadi 2007] Roesijadi, G.; Rezvankhah, S.; Binninger, D.M.; Weissbach, H. Ecdysone induction of MsrA protects against oxidative stress in Drosophila (2007), Biochem. Biophys. Res. Commun., 354, 511-516.
[Kim 2007] Kim, H.Y.; Gladyshev, V.N. Methionine sulfoxide reductases: selenoprotein forms and roles in antioxidant protein repair in mammals (2007), Biochem. J., 407, 321-329.
[Cabreiro 2007] Cabreiro, F.; Picot, C.R.; Perichon, M.; Mary, J.; Friguet, B.; Petropoulos, I. Identification of proteins undergoing expression level modifications in WI-38 SV40 fibroblasts overexpressing methionine sulfoxide reductase A (2007), Biochimie, 89, 1388-1395.
[Pal 2007] Pal, R.; Oien, D.B.; Ersen, F.Y.; Moskovitz, J. Elevated levels of brain-pathologies associated with neurodegenerative diseases in the methionine sulfoxide reductase A knockout mouse (2007), Exp. Brain Res., 180, 765-774.
[Picot 2007] Picot, C.R.; Moreau, M.; Juan, M.; Noblesse, E.; Nizard, C.; Petropoulos, I.; Friguet, B. Impairment of methionine sulfoxide reductase during UV irradiation and photoaging (2007), Exp. Gerontol., 42, 859-863.
[Oien 2008] Oien, D.B.; Osterhaus, G.L.; Latif, S.A.; Pinkston, J.W.; Fulks, J.; Johnson, M.; Fowler, S.C.; Moskovitz, J. MsrA knockout mouse exhibits abnormal behavior and brain dopamine levels (2008), Free Radic. Biol. Med., 45, 193-200.
[Haenold 2007] Haenold, R.; Wassef, R.; Hansel, A.; Heinemann, S.H.; Hoshi, T. Identification of a new functional splice variant of the enzyme methionine sulphoxide reductase A (MSRA) expressed in rat vascular smooth muscle cells (2007), Free Radic. Res., 41, 1233-1245.
[Fukushima 2007] Fukushima, E.; Shinka, Y.; Fukui, T.; Atomi, H.; Imanaka, T. Methionine sulfoxide reductase from the hyperthermophilic archaeon Thermococcus kodakaraensis, an enzyme designed to function at suboptimal growth temperatures (2007), J. Bacteriol., 189, 7134-7144.
[Schallreuter 2008] Schallreuter, K.U.; Ruebsam, K.; Gibbons, N.C.; Maitland, D.J.; Chavan, B.; Zothner, C.; Rokos, H.; Wood, J.M. Methionine sulfoxide reductases A and B are deactivated by hydrogen peroxide (H2O2) in the epidermis of patients with vitiligo (2008), J. Invest. Dermatol., 128, 808-815.
[Minniti 2009] Minniti, A.N.; Cataldo, R.; Trigo, C.; Vasquez, L.; Mujica, P.; Leighton, F.; Inestrosa, N.C.; Aldunate, R. Methionine sulfoxide reductase A expression is regulated by the DAF-16/FOXO pathway in Caenorhabditis elegans (2009), Aging Cell, 8, 690-705.
[Ogawa 2010] Ogawa, F.; Shimizu, K.; Hara, T.; Muroi, E.; Komura, K.; Takenaka, M.; Hasegawa, M.; Fujimoto, M.; Takehara, K.; Sato, S. Autoantibody against one of the antioxidant repair enzymes, methionine sulfoxide reductase A, in systemic sclerosis: association with pulmonary fibrosis and vascular damage (2010), Arch. Dermatol. Res., 302, 27-35.
[Brennan 2009] Brennan, L.A.; Lee, W.; Giblin, F.J.; David, L.L.; Kantorow, M. Methionine sulfoxide reductase A (MsrA) restores alpha-crystallin chaperone activity lost upon methionine oxidation (2009), Biochim. Biophys. Acta, 1790, 1665-1672.
[Salmon 2009] Salmon, A.B.; Perez, V.I.; Bokov, A.; Jernigan, A.; Kim, G.; Zhao, H.; Levine, R.L.; Richardson, A. Lack of methionine sulfoxide reductase A in mice increases sensitivity to oxidative stress but does not diminish life span (2009), FASEB J., 23, 3601-3608.
[Pascual 2009] Pascual, I.; Larrayoz, I.M.; Rodriguez, I.R. Retinoic acid regulates the human methionine sulfoxide reductase A (MSRA) gene via two distinct promoters (2009), Genomics, 93, 62-71.
[Oien 2010] Oien, D.B.; Osterhaus, G.L.; Lundquist, B.L.; Fowler, S.C.; Moskovitz, J. Caloric restriction alleviates abnormal locomotor activity and dopamine levels in the brain of the methionine sulfoxide reductase A knockout mouse (2010), Neurosci. Lett., 468, 38-41.
[Kim 2009] Kim, H.Y.; Zhang, Y.; Lee, B.C.; Kim, J.R.; Gladyshev, V.N. The selenoproteome of Clostridium sp. OhILAs: characterization of anaerobic bacterial selenoprotein methionine sulfoxide reductase A (2009), Proteins, 74, 1008-1017.
[Zhao 2010] Zhao, H.; Kim, G.; Liu, C.; Levine, R.L. Transgenic mice overexpressing methionine sulfoxide reductase A: characterization of embryonic fibroblasts (2010), Free Radic. Biol. Med., 49, 641-648.
[Arias 2010] Arias, D.G.; Cabeza, M.S.; Erben, E.D.; Carranza, P.G.; Lujan, H.D.; Tellez Inon, M.T.; Iglesias, A.A.; Guerrero, S.A. Functional characterization of methionine sulfoxide reductase A from Trypanosoma spp. (2010), Free Radic. Biol. Med., 50, 37-46.
[Lim 2013] Lim, J.C.; Kim, G.; Levine, R.L. Stereospecific oxidation of calmodulin by methionine sulfoxide reductase A (2013), Free Radic. Biol. Med., 61C, 257-264.
[Lim 2012] Lim, J.C.; Gruschus, J.M.; Ghesquiere, B.; Kim, G.; Piszczek, G.; Tjandra, N.; Levine, R.L. Characterization and solution structure of mouse myristoylated methionine sulfoxide reductase A (2012), J. Biol. Chem., 287, 25589-25595.
[Jia 2011] Jia, P.; Zhang, C.; Jia, Y.; Webster, K.A.; Huang, X.; Kochegarov, A.A.; Lemanski, S.L.; Lemanski, L.F. Identification of a truncated form of methionine sulfoxide reductase A expressed in mouse embryonic stem cells (2011), J. Biomed. Sci., 18, 46.
[Dai 2012] Dai, C.; Han, W.; Wang, M.H. Two highly homologous methionine sulfoxide reductase A from tomato (Solanum lycopersicum), exhibit distinct catalytic properties (2012), Protein J., 31, 285-292.
[Liu 2013] Liu, L.; Wang, M.H. Expression and biological properties of a novel methionine sulfoxide reductase A in tobacco (Nicotiana tabacum) (2013), Protein J., 32, 266-274.
[Si 2015] Si, M.; Zhang, L.; Chaudhry, M.T.; Ding, W.; Xu, Y.; Chen, C.; Akbar, A.; Shen, X.; Liu, S.J. Corynebacterium glutamicum methionine sulfoxide reductase A uses both mycoredoxin and thioredoxin for regeneration and oxidative stress resistance (2015), Appl. Environ. Microbiol., 81, 2781-2796 .
[Singh 2017a] Singh, M.P.; Kim, K.Y.; Kim, H.Y. Methionine sulfoxide reductase A deficiency exacerbates acute liver injury induced by acetaminophen (2017), Biochem. Biophys. Res. Commun., 484, 189-194 .
[Enache 2013] Enache, T.; Oliveira-Brett, A. Peptide methionine sulfoxide reductase A (MsrA) Direct electrochemical oxidation on carbon electrodes (2013), Bioelectrochemistry, 89, 11-18 .
[Dun 2013] Dun, Y.; Vargas, J.; Brot, N.; Finnemann, S.C. Independent roles of methionine sulfoxide reductase A in mitochondrial ATP synthesis and as antioxidant in retinal pigment epithelial cells (2013), Free Radic. Biol. Med., 65, 1340-1351 .
[Lourenco Dos Santos 2018] Lourenco Dos Santos, S.; Petropoulos, I.; Friguet, B. The oxidized protein repair enzymes methionine sulfoxide reductases and their roles in protecting against oxidative stress, in ageing and in regulating protein function (2018), Antioxidants (Basel), 7, 191 .
[Singh 2017c] Singh, M.P.; Kwak, G.H.; Kim, K.Y.; Kim, H.Y. Methionine sulfoxide reductase A protects hepatocytes against acetaminophen-induced toxicity via regulation of thioredoxin reductase 1 expression (2017), Biochem. Biophys. Res. Commun., 487, 695-701 .
[Sasoni 2021] Sasoni, N.; Hartman, M.; Guerrero, S.; Iglesias, A.; Arias, D. Functional characterization of methionine sulfoxide reductases from Leptospira interrogans (2021), Biochim. Biophys. Acta Proteins Proteom., 1869, 140575 .
[Liu 2017] Liu, Y.; Chong, L.; Li, X.; Tang, P.; Liu, P.; Hou, C.; Zhang, X.; Li, R. Astragaloside IV rescues MPP+-induced mitochondrial dysfunction through upregulation of methionine sulfoxide reductase A (2017), Exp. Ther. Med., 14, 2650-2656 .
[Guerrero 2017] Guerrero, S.A.; Arias, D.G.; Cabeza, M.S.; Law, M.C.Y.; DAmico, M.; Kumar, A.; Wilkinson, S.R. Functional characterisation of the methionine sulfoxide reductase repertoire in Trypanosoma brucei (2017), Free Radic. Biol. Med., 112, 524-533 .